Curated chemical-gene interactions, Comparative Toxicogenomics Database
Organism: Homo sapiens

The compound analog results in increased secretion of protein:
- ACTA1, ACTB, ACTG1, ACTN1, ALB, ANG, APOA1, CXCL1, DCD, FGA, FGB, FGG, FLNA, HBZ, IGHG1, IGKC, IGLC2, OSM, PDGFB, PF4, PF4V1, PPBP, SBSN, SERPINA1, SPARC, TF, THBS1, VCL, YWHAZ (PMID 17303692)

The compound results in increased phosphorylation of protein:
- EPHA4 (PMID 22273509)

The compound results in increased secretion of protein:
- PF4 (PMID 22273509)

The compound results in increased expression of protein:
- SELP (PMID 27151562)

Interactions in context:
- Aspirin inhibits the reaction [the compound analog results in increased secretion of ACTB protein] (PMID 17303692)
- Aspirin inhibits the reaction [the compound analog results in increased secretion of ALB protein] (PMID 17303692)
- Aspirin inhibits the reaction [the compound analog results in increased secretion of CXCL1 protein] (PMID 17303692)
- Aspirin inhibits the reaction [the compound analog results in increased secretion of DCD protein] (PMID 17303692)
- arginyl-glycyl-aspartyl-tryptophan inhibits the reaction [the compound results in increased phosphorylation of EPHA4 protein] (PMID 22273509)
- Benzoic Acid analog inhibits the reaction [the compound results in increased phosphorylation of EPHA4 protein] (PMID 22273509)
- Aspirin inhibits the reaction [the compound analog results in increased secretion of FGA protein] (PMID 17303692)
- Aspirin inhibits the reaction [the compound analog results in increased secretion of FGB protein] (PMID 17303692)
- Aspirin inhibits the reaction [the compound analog results in increased secretion of FGG protein] (PMID 17303692)
- Aspirin inhibits the reaction [the compound analog results in increased secretion of IGLC2 protein] (PMID 17303692)
- Aspirin inhibits the reaction [the compound analog results in increased secretion of OSM protein] (PMID 17303692)
- Aspirin inhibits the reaction [the compound analog results in increased secretion of PF4 protein] (PMID 17303692)
- Benzoic Acid analog inhibits the reaction [the compound results in increased secretion of PF4 protein] (PMID 22273509)
- cangrelor inhibits the reaction [the compound results in increased secretion of PF4 protein] (PMID 22273509)
- Aspirin inhibits the reaction [the compound analog results in increased secretion of PF4V1 protein] (PMID 17303692)
- Aspirin inhibits the reaction [the compound analog results in increased secretion of PPBP protein] (PMID 17303692)
- Aspirin inhibits the reaction [the compound analog results in increased secretion of SBSN protein] (PMID 17303692)
- anandamide inhibits the reaction [the compound results in increased expression of SELP protein] (PMID 27151562)
- Aspirin inhibits the reaction [the compound analog results in increased secretion of SERPINA1 protein] (PMID 17303692)
- Aspirin inhibits the reaction [the compound analog results in increased secretion of SPARC protein] (PMID 17303692)
- Aspirin inhibits the reaction [the compound analog results in increased secretion of TF protein] (PMID 17303692)
- Aspirin inhibits the reaction [the compound analog results in increased secretion of THBS1 protein] (PMID 17303692)
- Aspirin inhibits the reaction [the compound analog results in increased secretion of YWHAZ protein] (PMID 17303692)

Effects on cell and tissue processes:
- 4-(4-fluorophenyl)-2-(4-hydroxyphenyl)-5-(4-pyridyl)imidazole inhibits the reaction [[Tetrachlorodibenzodioxin co-treated with the compound analog] results in increased platelet aggregation], in Blood Platelets (PMID 25797602)
- alpha-naphthoflavone inhibits the reaction [[Tetrachlorodibenzodioxin co-treated with the compound analog] results in increased platelet aggregation], in Blood Platelets (PMID 25797602)
- [Omeprazole co-treated with the compound analog] results in increased platelet aggregation, in Blood Platelets (PMID 25797602)
- [Tetrachlorodibenzodioxin co-treated with the compound analog] results in increased platelet aggregation, in Blood Platelets (PMID 25797602)
- Benzoic Acid analog inhibits the reaction [the compound results in increased platelet degranulation], in Blood Platelets (PMID 22273509)
- the compound results in increased platelet degranulation, in Blood Platelets, Cells, Cultured (PMID 22273509)
- [the compound results in increased platelet degranulation] which results in increased secretion of PF4 protein, in Blood Platelets, Cells, Cultured (PMID 22273509)
- Benzoic Acid analog inhibits the reaction [the compound results in increased positive regulation of platelet aggregation], in Blood Platelets (PMID 22273509)
- the compound results in increased positive regulation of platelet aggregation, in Blood Platelets, Cells, Cultured (PMID 22273509)

Compound: thrombin receptor-activating peptide SFLLRNPNDKY (MeSH C096900)
